L-threonine biosynthesis

Organisms with evidence: Arabidopsis thaliana
Source: PlantCyc 17.0

Steps:
1. L-homoserine + ATP => H+ + O-phospho-L-homoserine + ADP (EC 2.7.1.39; HOMOSERKIN-RXN)
   enzyme: homoserine kinase [Arabidopsis thaliana], encoded by HSK (AT2G17265); located in chloroplast; evidence: PMID 10562426. Note: The Arabidopsis homoserine kinase is most likely located in the chloroplast given that the protein has a plastid transit peptide. The protein is encoded by a single gene in the Arabidopsis genome.
2. O-phospho-L-homoserine + H2O => phosphate + L-threonine (EC 4.2.3.1; THRESYN-RXN)
   enzyme: threonine synthase [Arabidopsis thaliana], encoded by MTO2 (AT4G29840); evidence: PMID 16319072, 9748328

Genes (2): HSK, MTO2

Identifier: HOMOSER-THRESYN-PWY
Pathway class: L-threonine Biosynthesis
Part of: superpathway of L-threonine biosynthesis; superpathway of L-lysine, L-threonine and L-methionine biosynthesis II; superpathway of L-isoleucine biosynthesis I
Linked pathways: L-homoserine -> L-homoserine biosynthesis
References: PMID 15703056, 9748328, 16319072, 10562426

Summary:
General Background: The amino-acid L-aspartate is central to the synthesis of several other amino-acids (see superpathway of lysine, threonine and methionine biosynthesis II), amongst those is L-threonine. Although the pathway presented here starts from L-homoserine, the branch point in aspartate metabolism leading to threonine is O-phospho-L-homoserine. The conversion of L-homoserine into L-threonine involves two enzymes: homoserine kinase and threonine synthase. Both of these steps are catalyzed in the chloroplast.
